Receptor: Tas2r140
Organism: Mus musculus
Protein name: Taste receptor type 2 member 140

Ligands in cell-cell communication lists:
- Agt (Angiotensinogen): listed by NicheNet v1; predicted
- Apln (Apelin): listed by NicheNet v1; predicted
- Ccl19 (C-C motif chemokine 19): listed by NicheNet v1; predicted
- Ccl20 (C-C motif chemokine 20): listed by NicheNet v1; predicted
- Ccl21a (C-C motif chemokine 21a): listed by NicheNet v1; predicted
- Ccl25 (C-C motif chemokine 25): listed by NicheNet v1; predicted
- Ccl28 (C-C motif chemokine 28): listed by NicheNet v1; predicted
- Ccl5 (C-C motif chemokine 5): listed by NicheNet v1; predicted
- Cort (Cortistatin): listed by NicheNet v1; predicted
- Cxcl1 (Growth-regulated alpha protein): listed by NicheNet v1; predicted
- Cxcl10 (C-X-C motif chemokine 10): listed by NicheNet v1; predicted
- Cxcl11 (C-X-C motif chemokine 11): listed by NicheNet v1; predicted
- Cxcl12 (Stromal cell-derived factor 1): listed by NicheNet v1; predicted
- Cxcl13 (C-X-C motif chemokine 13): listed by NicheNet v1; predicted
- Cxcl16 (C-X-C motif chemokine 16): listed by NicheNet v1; predicted
- Cxcl2 (C-X-C motif chemokine 2): listed by NicheNet v1; predicted
- Cxcl5 (C-X-C motif chemokine 5): listed by NicheNet v1; predicted
- Cxcl9 (C-X-C motif chemokine 9): listed by NicheNet v1; predicted
- Gal (Galanin peptides): listed by NicheNet v1; predicted
- Gm13306: listed by NicheNet v1; predicted
- Hc: listed by NicheNet v1; predicted
- Insl5 (Insulin-like peptide INSL5): listed by NicheNet v1; predicted
- Npy (Pro-neuropeptide Y): listed by NicheNet v1; predicted
- Pdyn (Proenkephalin-B): listed by NicheNet v1; predicted
- Penk (Proenkephalin-A): listed by NicheNet v1; predicted
- Pf4 (Platelet factor 4): listed by NicheNet v1; predicted
- Pmch (Pro-MCH): listed by NicheNet v1; predicted
- Pnoc (Prepronociceptin): listed by NicheNet v1; predicted
- Pomc (Pro-opiomelanocortin): listed by NicheNet v1; predicted
- Ppbp: listed by NicheNet v1; predicted
- Ppy (Pancreatic polypeptide prohormone): listed by NicheNet v1; predicted
- Pyy (Peptide YY): listed by NicheNet v1; predicted
- Rln3 (Relaxin-3): listed by NicheNet v1; predicted
- Saa1 (Serum amyloid A-1 protein): listed by NicheNet v1; predicted
- Sst (Somatostatin): listed by NicheNet v1; predicted